Ligand: 10-Me-Aplog-1
Type: synthetic organic

Targets:
1. protein kinase C alpha [PRKCA] (activator, activation; pKi 8.3; human; PMID 22625994)
2. protein kinase C beta [PRKCB] (activator, activation; pKi 7.9; human; PMID 22625994)
3. protein kinase C delta [PRKCD] (activator, activation; pKi 9.3; human; PMID 22625994)
4. protein kinase C epsilon [PRKCE] (activator, activation; pKi 8.7; human; PMID 22625994)
5. protein kinase C eta [PRKCH] (activator, activation; pKi 9.4; human; PMID 22625994)
6. protein kinase C gamma [PRKCG] (activator, activation; pKi 8.3; human; PMID 22625994)
7. protein kinase C theta [PRKCQ] (activator, activation; pKi 9.3; human; PMID 22625994)